# Nostopeptolide A2
KEGG compound C15698

Properties
  Formula: C52H78N10O14
  Exact mass: 1066.5699
  Mol weight: 1067.23
  Sequence: 0 Butyrate-Val  1 Ser  2 Pro  3 Leu  4 Man  5 Leu  6 Gly  7 Asn 8 Tyr  9 Pro  (Cyclization: 1-9)
  Type: PKNRP
  Organism: Nostoc sp. GSV224
  Gene: 0-3 NosA [UP:Q9RAH4]; 4 NosB [UP:Q9RAH3]; 5-7 NosC [UP:Q9RAH2]; 8-9 NosD [UP:Q9RAH1]

Comment
  2 Pro is modified by 4-methyl. (i.e. 4-Methylproline, MePro)
  3 Leu is modified by acetate. (i.e. Leucylacetate, LeuAc)

Cross-references
  PubChem: 47205024
  ChEBI: 80032
  NIKKAJI: J2.795.756K
